# 3alpha-hydroxycholanate dehydrogenase (NADP+)
EC 1.1.1.392
Class: Oxidoreductases > Acting on the CH-OH group of donors > With NAD+ or NADP+ as acceptor
Systematic name: lithocholate:NADP+ 3-oxidoreductase
Also called: alpha-hydroxy-cholanate dehydrogenase (ambiguous)

Reaction
  lithocholate + NADP+ = 3-oxo-5beta-cholan-24-oate + NADPH + H+

Reactions in KEGG
  Lithocholic acid + NADP+ <=> 3-Oxo-5beta-cholanate + NADPH + H+ (R11145)

Substrates
  lithocholate; NADP+

Products
  3-oxo-5beta-cholan-24-oate; NADPH; H+

Pathways
  Secondary bile acid biosynthesis (map00121)

Comment
  This bacterial enzyme is involved in the modification of secondary bile acids to form 3beta-bile acids (also known as iso-bile acids) via a 3-oxo intermediate. The enzyme catalyses a reversible reaction in vitro. Also acts on related bile acids. cf. EC 1.1.1.52, 3alpha-hydroxycholanate dehydrogenase (NAD+).

Orthologs
  3alpha-hydroxycholanate dehydrogenase (NADP+) (baiA, K22605)

History
  EC 1.1.1.392 created 2016

References
  Devlin AS and Fischbach MA. A biosynthetic pathway for a prominent class of microbiota-derived bile acids. Nat Chem Biol 11:685-90 (2015) PMID:26192599
